# GlnR regulon

Organism: Streptococcus agalactiae 2603V/R
Source: RegPrecise 3
Regulator type: Transcription factor
Regulation mode: repressor
Size: 8 genes in 3 operons
Method: comparative genomics reconstruction; positions are relative to the first gene's start codon

Regulated operons:
- glnR-glnA. Site: ATGTCATAAAATCTCACAT at -75 (score 5.9). Genes: glnR (SAG1764): Nitrogen metabolism transcriptional regulator GlnR, MerR family; glnA (SAG1763): Glutamine synthetase type I (EC 6.3.1.2).
- glnP-glnQ. Site: ATGTTACGTTTTCTAACAT at -93 (score 5.7). Genes: glnP (SAG1466): Glutamine ABC transporter, permease and substrate-binding protein; glnQ (SAG1467): Glutamine ABC transporter, ATP-binding protein.
- gluQ-gluH-gluM-gluP. Site: ATGTTAGGTAACCTAACAA at -44 (score 5.5). Genes: gluQ (SAG0718): Glutamate ABC transporter, ATP-binding protein; gluH (SAG0717): Glutamate ABC transporter, substrate-binding protein; gluM (SAG0716): Glutamate ABC transporter, permease protein 1; gluP (SAG0715): Glutamate ABC transporter, permease protein 2.

Biological process: Nitrogen assimilation
Effector: Phosphorylated NtrB, signal histidine kinase
Regulator family: MerR
Regulator locus tag: SAG1764
Regulog: GlnR - Streptococcaceae
